Complex: Pancreatic lipase
Species: Mammalia
Database: CORUM
Description: Pancreatic lipase catalyzes the hydrolysis of triacylglycerols at their 1 and 3 positions to form sequentially 1,2-diacylglycerols and 2-acylglycerols, together with the Na and K salts of fatty acids. X-ray crystallography of a complex between porcine procolipase and human pancreatic triglyceride lipase.
Synonyms: CLPS-PNLIP complex; Lipase-procolipase complex
Functions: lipid catabolic process
Purification: x-ray crystallography
Reference: PMID 1522902

Subunits (2):
- CLPS: Colipase
- PNLIP: Pancreatic triacylglycerol lipase
